Regulon: Zur regulon
Species: Vibrio splendidus LGP32
Database: RegPrecise 3
Biological process: Zinc homeostasis
Effector: Zinc ion, (Zn2+)
Regulator family: FUR
Regulator locus tag: VS_0290
Regulog: Zur - Vibrionales
Regulator type: Transcription factor
Regulation mode: repressor
Size: 11 genes in 6 operons
Method: comparative genomics reconstruction; positions are relative to the first gene's start codon

Regulated operons:
- rpmE2. Site: GATATGTTATAACGTATCAAATT at -43 (score 5.6). Genes: rpmE2 (VS_2366): LSU ribosomal protein L31p.
- ribA. Site: TAATTGTTATAATATAACAATTT at -116 (score 6.7). Genes: ribA (VS_1924): GTP cyclohydrolase II (EC 3.5.4.25).
- znuA. Site: CTAATGTTATAATGTAACATTTA at -60 (score 6.5). Genes: znuA (VS_2237): Zinc ABC transporter, periplasmic-binding protein ZnuA.
- VC2551-zbp. Site: ATATTGTTATATTATAACAGTAT at -53 (score 6.2). Genes: VC2551 (VS_2780): hypothetical protein; zbp (VS_2781): Predicted zinc-binding protein.
- znuC-znuB. Site: TAAATGTTACATTATAACATTAG at -46 (score 6.4). Genes: znuC (VS_2238): Zinc ABC transporter, ATP-binding protein ZnuC; znuB (VS_2239): Zinc ABC transporter, inner membrane permease protein ZnuB.
- zbp-VV1_0719-VC2554-VC2555. Site: ATATTGTTATATTATAACAGTAT at -385 (score 6.2). Genes: zbp (VS_2781): Predicted zinc-binding protein; VV1_0719 (VS_2782): ABC-type antimicrobial peptide transport system, ATPase component; VC2554 (VS_2783): ABC-type antimicrobial peptide transport system, permease component; VC2555 (VS_2784): FIG003461: hypothetical protein.
